SEED subsystem: Siderophore Enterobactin

Siderophore enterobactin is a triscatechol derivative of a cyclic triserine lactone that enables bacteria to recover iron from their environment. Believed earlier to be unique to Gram-negative bacteria, enterobactin has been isolated recently from two Gram-positive Streptomyces species. It is a cyclic compound of three 2,3-dihydroxybenzoylserine units joined in a cyclic structure by lactone linkages (see molecular diagram on slide two). Enterobactin is synthesized under low iron concentration conditions and excreted into the environment where it binds Fe(III) with high affinity and specificity. The ferrisiderophore complexes are taken up into the cell by specific ATP-binding cassette transporter complex.

From (Chen et al., 2009): Enterobactin biosynthesis proceeds via an upper chemical pathway that forms 2,3-dihydroxybenzoate (2,3-DHB) from chorismate and a lower, iterative pathway that assembles enterobactin from L-serine and 2,3-DHB. The lower pathway (see Tab “Illustrations”) employs the two nonribosomal peptide synthetases (NRPSs) EntB and EntF. The phosphopantetheinyl transferase (PPTase) “EntD” catalyzes the transfer of pantetheinephosphate from CoA to the Ser residue of the 2,3-DHB carrier domain of EntB and of the peptidyl carrier domain of EntF to generate holo-EntB and holo-EntF, respectively. EntE catalyzes the adenylation of 2,3-DHB and the subsequent aroyl transfer to the pantetheine thiol of holo-EntB. The adenylation domain of holo-EntF catalyzes the adenylation of L-Ser and subsequent transfer of an acyl group to the pantetheine thiol carrier domain of holo-EntF. The EntF condensation domain then catalyzes the transfer of the 2,3-DHB unit to the amine group of the EntF-tethered L-Ser. The 2,3-DHB-Ser unit is then transferred to the active site Ser of the EntF cyclizing thioesterase domain, thereby freeing the pantetheine thiol for acquisition of a second 2,3-DHB-Ser-DHB unit. It in turn is transferred to the Ser moiety side chain of 2,3-DHB-Ser tethered to the TE domain. Following the addition of a third 2,3-DHB-Ser unit, the chain is cyclized by the thioesterase domain to form enterobactin.

The genes encoding the enterobactin biosynthetic enzymes are clustered within cotranscriptional units, one of which includes EntC and EntA of the upper pathway and EntE, EntB, and EntH (also known as ybdB) of the lower pathway.

References:

1. Chen D, Wu R, Bryan TL, Dunaway-Mariano D. 2009. In vitro kinetic analysis of substrate specificity in enterobactin biosynthetic lower pathway enzymes provides insight into the biochemical function of the hot dog-fold thioesterase EntH. Biochemistry, 48(3):511-3.

2. Keseler I.M., Collado-Vides J., Gama-Castro S., Ingraham J., Paley S., Paulsen I.T., Peralta-Gil M., and Karp P.D. 2005. “EcoCyc: a comprehensive database resource for Escherichia coli” Nucleic Acids Research, Vol. 33, Database issue, D334-D337

3. K.N. Raymond, E.A. Dertz, and S.S. Kim. 2003. Enterobactin: An archetype for microbial iron transport. PNAS 100, 3584-3588

4. Hantash F.M., Ammerlaan M., and Earhart C.F. 1997. "Enterobactin synthase polypeptides of Escherichia coli are present in an osmotic-shock-sensitive cytoplasmic locality." Microbiology 143, 147-56.

5. Neidhardt FC, Curtiss III R, Ingraham JL, Lin ECC, Low Jr KB, Magasanik B, Reznikoff WS, Riley M, Schaechter M, Umbarger HE "Escherichia coli and Salmonella, Cellular and Molecular Biology, Second Edition." American Society for Microbiology, Washington, D.C., 1996

Literature:
Enterobactin: an archetype for microbial iron transport. Raymond KN Proceedings of the National Academy of Sciences of the United States of America 2003 Apr 1, PMID 12655062
Reconstitution and characterization of the Escherichia coli enterobactin synthetase from EntB, EntE, and EntF. Gehring AM Biochemistry 1998 Feb 24, PMID 9485415
Enterobactin synthase polypeptides of Escherichia coli are present in an osmotic-shock-sensitive cytoplasmic locality. Hantash FM Microbiology (Reading, England) 1997 Jan, PMID 9025288
The EntF and EntE adenylation domains of Escherichia coli enterobactin synthetase: sequestration and selectivity in acyl-AMP transfers to thiolation domain cosubstrates. Ehmann DE Proceedings of the National Academy of Sciences of the United States of America 2000 Mar 14, PMID 10688898